# Urea transporter 2 (SLC14A2, UniProt Q15849)

Organism: Homo sapiens

## Function
Specialized low-affinity vasopressin-regulated urea transporter. Mediates rapid transepithelial urea transport across the inner medullary collecting duct and plays a major role in the urinary concentrating mechanism.

## Transport
Urea: Extracellular Space => Cytosol; transporter in Cell Membrane
Urea: Cytosol => Extracellular Space; transporter in Cell Membrane